L-methionine biosynthesis via salvage pathway in Chaetomium globosum (strain ATCC 6205 / CBS 148.51 / DSM 1962 / NBRC 6347 / NRRL 1970) (Soil fungus)

Class: Amino-acid biosynthesis

Sub-pathway: L-methionine from S-methyl-5-thio-alpha-D-ribose 1-phosphate
Step 1 of 6: Methylthioribose-1-phosphate isomerase, gene MRI1, UniProt Q2GM68, EC 5.3.1.23
  5-(methylsulfanyl)-alpha-D-ribose 1-phosphate = 5-(methylsulfanyl)-D-ribulose 1-phosphate [RHEA:19989]
  Location: Cytoplasm. Nucleus
  Function: Catalyzes the interconversion of methylthioribose-1-phosphate (MTR-1-P) into methylthioribulose-1-phosphate (MTRu-1-P).
  Evidence for the pathway: by sequence model
Step 2 of 6: Methylthioribulose-1-phosphate dehydratase, gene MDE1, UniProt Q2HE69, EC 4.2.1.109
  5-(methylsulfanyl)-D-ribulose 1-phosphate = 5-methylsulfanyl-2,3-dioxopentyl phosphate + H2O [RHEA:15549]
  Cofactors: Zn(2+)
  Location: Cytoplasm
  Function: Catalyzes the dehydration of methylthioribulose-1-phosphate (MTRu-1-P) into 2,3-diketo-5-methylthiopentyl-1-phosphate (DK-MTP-1-P).
  Evidence for the pathway: by sequence model
Step 3 of 6: Enolase-phosphatase E1, gene UTR4, UniProt Q2H683, EC 3.1.3.77
  5-methylsulfanyl-2,3-dioxopentyl phosphate + H2O = 1,2-dihydroxy-5-(methylsulfanyl)pent-1-en-3-one + phosphate [RHEA:21700]
  Cofactors: Mg(2+)
  Location: Cytoplasm. Nucleus
  Evidence for the pathway: by sequence model
Step 4 of 6: Enolase-phosphatase E1, gene UTR4, UniProt Q2H683, EC 3.1.3.77
  5-methylsulfanyl-2,3-dioxopentyl phosphate + H2O = 1,2-dihydroxy-5-(methylsulfanyl)pent-1-en-3-one + phosphate [RHEA:21700]
  Cofactors: Mg(2+)
  Location: Cytoplasm. Nucleus
  Evidence for the pathway: by sequence model
